MNXR155886: C90aPHA demand

Reaction: C90 Medium chain length aliphatic Polyhydroxyalkanoate [side 1] = C90 Medium chain length aliphatic Polyhydroxyalkanoate [side 2]
Mass and charge balanced. Transport between compartments.

The same reaction in each source database:
- BiGG DM_C90aPHA_c (C90aPHA demand): C90 Medium chain length aliphatic Polyhydroxyalkanoate [model boundary] = C90 Medium chain length aliphatic Polyhydroxyalkanoate [cytosol]
